COS111 (SGD:S000000407)
GO-CAM causal activity model. Organism: Saccharomyces cerevisiae S288C.

Annotated activities:
- COS111 has no recorded molecular function [GO_REF:0000015]
- COS111 acts in signal transduction [PMID 12661761]
Other statements:
- COS111 (located in mitochondrion) [PMID 16823961]